Core genetic alterations and signaling pathways in HCC pathogenesis
Dietary polyphenols and hepatocellular carcinoma: protective mechanisms, challenges, and future directions. Tonghua Yang, et al. Discov Oncol. 2026 Dec;17(NA). PMC13149722, F2

Core genetic alterations and signaling pathways in HCC pathogenesis. A schematic overview of key drivers, including TERT reactivation, TP53 inactivation, CTNNB1/Wnt signaling, and PI3K/Akt/mTOR activation, alongside their associations with major etiologies (HBV, EtOH)

Candidate Homo sapiens genes, from OCR of the figure and alias matching: CCNE1, CDKN2A, RB1, CTNNB1, TP53, ARID1A, ARID2, MTOR, FGF19, PIK3CA, SMARCA2, PTEN
